ntn1a (ZFIN:ZDB-GENE-990415-169)
Organism: Danio rerio
Type: Gene Ontology causal activity model

Annotated activities:
- ntn1a acts causally upstream of or within anterior/posterior axon guidance [PMID 19605629]
- ntn1a acts causally upstream of or within pharyngeal arch artery morphogenesis [PMID 25353184]
- ntn1a acts causally upstream of or within dendrite development [PMID 17182783]
- ntn1a acts causally upstream of or within olfactory bulb axon guidance [PMID 22457493]
- ntn1a acts causally upstream of or within branching involved in blood vessel morphogenesis [PMID 15510105]
- ntn1a acts causally upstream of or within vasculature development [PMID 25656845]
- ntn1a acts causally upstream of or within closure of optic fissure [PMID 31162046]
- ntn1a acts causally upstream of or within heart jogging [PMID 25353184]
- ntn1a acts causally upstream of or within central nervous system projection neuron axonogenesis [PMID 22956848]
- ntn1a acts causally upstream of or within regulation of axon extension [PMID 22606267]
- ntn1a acts causally upstream of or within ventral aorta development [PMID 25353184]
- ntn1a acts causally upstream of or within axon extension involved in axon guidance [PMID 21828101]
- ntn1a acts causally upstream of or within thyroid gland development [PMID 25353184]
- ntn1a acts causally upstream of or within anterior commissure morphogenesis [PMID 22956848]
- ntn1a acts causally upstream of or within heart looping [PMID 25353184]
- ntn1a acts causally upstream of or within negative regulation of angiogenesis [PMID 15510105]
- ntn1a acts causally upstream of or within angiogenesis [PMID 16809490]
- ntn1a acts causally upstream of or within neuron fate specification [PMID 22003409]